Pathway: S-adenosyl-L-methionine biosynthesis
Organism: Shewanella frigidimarina (strain NCIMB 400)

Class: Amino-acid biosynthesis

Sub-pathway: S-adenosyl-L-methionine from L-methionine
Step 1 of 1: S-adenosylmethionine synthase, gene metK (Sfri_0646), UniProt Q087Q9, EC 2.5.1.6
  L-methionine + ATP + H2O = S-adenosyl-L-methionine + phosphate + diphosphate [RHEA:21080]
  Cofactors: Mg(2+), K(+)
  Location: Cytoplasm
  Function: Catalyzes the formation of S-adenosylmethionine (AdoMet) from methionine and ATP. The overall synthetic reaction is composed of two sequential steps, AdoMet formation and the subsequent tripolyphosphate hydrolysis which occurs prior to release of AdoMet from the enzyme.
  Evidence for the pathway: by sequence model
